MNXR106868: (R)-3,3-dimethylmalate:NAD+ oxidoreductase (decarboxylating)

Reaction: NADH (MNXM10) + CO2 (MNXM13) + 3-methyl-2-oxobutanoate (MNXM732866) = (R)-3,3-dimethylmalate (MNXM2051) + NAD(+) (MNXM8)
Mass and charge balanced.
Compounds:
- NADH (MNXM10; chebi:57945), C21H27N7O14P2, charge -2, SMILES NC(=O)C1=CN([C@@H]2O[C@H](COP(=O)([O-])OP(=O)([O-])OC[C@H]3O[C@@H](N4C=NC5=C4N=CN=C5N)[C@H](O)[C@@H]3O)[C@@H](O)[C@H]2O)C=CC1
- CO2 (MNXM13; chebi:16526), CO2, charge 0, SMILES O=C=O
- 3-methyl-2-oxobutanoate (MNXM732866; chebi:11851), C5H7O3, charge -1, SMILES CC(C)C(=O)C(=O)[O-]
- (R)-3,3-dimethylmalate (MNXM2051; chebi:57424), C6H8O5, charge -2, SMILES CC(C)(C(=O)[O-])[C@@H](O)C(=O)[O-]
- NAD(+) (MNXM8; chebi:57540), C21H26N7O14P2, charge -1, SMILES NC(=O)C1=CC=C[N+]([C@@H]2O[C@H](COP(=O)([O-])OP(=O)([O-])OC[C@H]3O[C@@H](N4C=NC5=C4N=CN=C5N)[C@H](O)[C@@H]3O)[C@@H](O)[C@H]2O)=C1
EC numbers: 1.1.1.84 (dimethylmalate dehydrogenase)

The same reaction in each source database:
- KEGG R01211 ((R)-3,3-dimethylmalate:NAD+ oxidoreductase (decarboxylating)): (R)-3,3-Dimethylmalate + NAD+ <=> 3-Methyl-2-oxobutanoic acid + CO2 + NADH + H+
- MetaCyc DIMETHYLMALATE-DEHYDROGENASE-RXN: NAD+ + (R)-3,3-dimethylmalate = NADH + CO2 + 3-methyl-2-oxobutanoate
- Rhea 13321: (R)-3,3-dimethylmalate + NAD(+) = 3-methyl-2-oxobutanoate + CO2 + NADH
- ModelSEED rxn00900 ((R)-3,3-Dimethylmalate:NAD+ oxidoreductase (decarboxylating); (R)-3,3-dimethylmalate:NAD+ oxidoreductase (decarboxylating); R01211; beta,beta-dimethylmalate dehydrogenase; dimethylmalate dehydrogenase): NAD + (R)-3,3-Dimethylmalate = NADH + CO2 + 3-Methyl-2-oxobutanoate
